# LKB1-STRAD-MO25 complex

Organism: Homo sapiens

## Subunits
Calcium-binding protein 39 (CAB39, UniProt Q9Y376). Component of a complex that binds and activates STK11/LKB1. In the complex, required to stabilize the interaction between CAB39/MO25 (CAB39/MO25alpha or CAB39L/MO25beta) and STK11/LKB1.
Serine/threonine-protein kinase 11 (STK11, UniProt Q15831), EC 2.7.11.1. Essential role in G1 cell cycle arrest. Phosphorylates and activates members of the AMPK-related subfamily of protein kinases. Tumor suppressor
STE20-related kinase adapter protein alpha (STRADA, UniProt Q7RTN6). Pseudokinase which, in complex with CAB39/MO25 (CAB39/MO25alpha or CAB39L/MO25beta), binds to and activates STK11/LKB1. Adopts a closed conformation typical of active protein kinases and binds STK11/LKB1 as a pseudosubstrate, promoting conformational change of STK11/LKB1 in an active conformation.